Text mining of the figure suggests these Homo sapiens genes: STAT3, JAK2, MSC, CD44
Text mining of the figure suggests these Mus musculus genes: Stat3, Jak2, Msc, Av1, Cd44

Caption: A schematic diagram showing how cigarette smoke increases OPN expression and stimulates the recruitment of MSCs to lung cancer cells. Our model illustrates the potential mechanisms that facilitate cigarette smoke-induced promotion of OPN expression and MSC recruitment by lung cancer cells. Arrow 1 refers to the effects of long-term CSE and B[α]P exposure, with subsequent increases in OPN expression in lung cancer cells via the JAK2/STAT3 signaling pathway. Arrow 2 refers to the process whereby integrin-positive and CD44-positive MSC cells are recruited to the lung TME and adhere to lung cancer cells. Arrow 3 refers to the events that occur when OPN induces MSC formation to TA-MSCs, which stimulates the invasiveness of lung cancer cells in vitro and lung tumor metastasis in vivo (3).
Paper: Cigarette smoke-promoted increases in osteopontin expression attract mesenchymal stem cell recruitment and facilitate lung cancer metastasis. Ya-Jing Jiang, et al. J Adv Res. 2022 Nov;41:77-87. PMC9637482, F8
Pathway figure: Cigarette smoke-promoted increases in osteopontin expression attract mesenchymal stem cell recruitment and facilitate lung cancer metastasis
